# C1a-C1b:*-C1c:C5a-C6a; C5a-C6a:S2a+*-*+O6a:C1a+O5a-C1b+O6a
KEGG reaction class RC02747 (atom-type changes at the reaction centre, the different atoms and the matched atoms)

Substrate-product pairs:
- Acetyl-CoA / (S)-Malate

Reactions:
- (S)-Malate + CoA <=> Acetyl-CoA + H2O + Glyoxylate (R00472)

Pathways:
- Pyruvate metabolism (rn00620)
- Carbon metabolism (rn01200)

Orthologs:
- malate synthase [EC:2.3.3.9] (K01638)
